L-arginine biosynthesis in Pectobacterium carotovorum subsp. carotovorum (strain PC1)

Class: Amino-acid biosynthesis

Regulator: Arginine repressor, gene argR (PC1_0552), UniProt C6DKH0
  Location: Cytoplasm
  Function: Regulates arginine biosynthesis genes.

Sub-pathway: L-ornithine from N(2)-acetyl-L-ornithine (linear)
Step 1 of 1: Acetylornithine deacetylase, gene argE (PC1_4061), UniProt C6DI82, EC 3.5.1.16
  N(2)-acetyl-L-ornithine + H2O = L-ornithine + acetate [RHEA:15941]
  Cofactors: Zn(2+), Co(2+), glutathione
  Location: Cytoplasm
  Evidence for the pathway: by sequence model

Sub-pathway: L-arginine from L-ornithine and carbamoyl phosphate
Step 2 of 3: Argininosuccinate synthase, gene argG (PC1_4149), UniProt C6DIG9, EC 6.3.4.5
  L-citrulline + L-aspartate + ATP = 2-(N(omega)-L-arginino)succinate + AMP + diphosphate + H(+) [RHEA:10932]
  Location: Cytoplasm
  Evidence for the pathway: by sequence model
Step 3 of 3: Argininosuccinate lyase, gene argH (PC1_4058), UniProt C6DI79, EC 4.3.2.1
  2-(N(omega)-L-arginino)succinate = fumarate + L-arginine [RHEA:24020]
  Location: Cytoplasm
  Evidence for the pathway: by sequence model

Sub-pathway: N(2)-acetyl-L-ornithine from L-glutamate
Step 1 of 4: Amino-acid acetyltransferase, gene argA (PC1_0919), UniProt C6DAG1, EC 2.3.1.1
  L-glutamate + acetyl-CoA = N-acetyl-L-glutamate + CoA + H(+) [RHEA:24292]
  Location: Cytoplasm
  Evidence for the pathway: by sequence model
Step 2 of 4: Acetylglutamate kinase, gene argB (PC1_4059), UniProt C6DI80, EC 2.7.2.8
  N-acetyl-L-glutamate + ATP = N-acetyl-L-glutamyl 5-phosphate + ADP [RHEA:14629]
  Location: Cytoplasm
  Function: Catalyzes the ATP-dependent phosphorylation of N-acetyl-L-glutamate.
  Evidence for the pathway: by sequence model
Step 3 of 4: N-acetyl-gamma-glutamyl-phosphate reductase, gene argC (PC1_4060), UniProt C6DI81, EC 1.2.1.38
  N-acetyl-L-glutamate 5-semialdehyde + phosphate + NADP(+) = N-acetyl-L-glutamyl 5-phosphate + NADPH + H(+) [RHEA:21588]
  Location: Cytoplasm
  Evidence for the pathway: by sequence model
